A KEGG ortholog group

## Pathways
Neuroactive ligand-receptor interaction (map04080)

## Functional classification
KEGG Orthology (KO) > Brite Hierarchies > Protein families: metabolism > Peptidases
Enzymes > 3. Hydrolases > 3.4  Acting on peptide bonds (peptidases) > 3.4.21  Serine endopeptidases > 3.4.21.78  this ortholog
Peptidases > Serine Peptidases > Family S1: chymotrypsin family

The ortholog described above: granzyme A
KEGG ortholog K01352
Symbol: GZMA
EC: 3.4.21.78

## Genes in model organisms
Homo sapiens (human): GZMA
Mus musculus (house mouse): Gzma
Rattus norvegicus (rat): Gzma

## References
Fan Z et al. Cleaving the oxidative repair protein Ape1 enhances cell death mediated by granzyme A. Nat Immunol 4:145-53 (2003) doi:10.1038/ni885
